A biochemical reaction

[Equation]
(25R)-3alpha,7alpha-Dihydroxy-5beta-cholestanoyl-CoA <=> (25S)-3alpha,7alpha-Dihydroxy-5beta-cholestanoyl-CoA

[Compounds]
- (25R)-3alpha,7alpha-Dihydroxy-5beta-cholestanoyl-CoA (C17345, C48H80N7O19P3S)
- (25S)-3alpha,7alpha-Dihydroxy-5beta-cholestanoyl-CoA (C17346, C48H80N7O19P3S)

[Substrate-product pairs]
- (25R)-3alpha,7alpha-Dihydroxy-5beta-cholestanoyl-CoA / (25S)-3alpha,7alpha-Dihydroxy-5beta-cholestanoyl-CoA (RC02345)

[Pathways]
- Primary bile acid biosynthesis (map00120)
- Metabolic pathways (map01100)

[Modules]
- Bile acid biosynthesis, cholesterol => cholate/chenodeoxycholate (M00104)

Name of this reaction: 3alpha,7alpha-dihydroxy-5beta-cholestanoyl-CoA 25-epimerase
KEGG reaction R08739

[Enzymes]
- alpha-methylacyl-CoA racemase (EC 5.1.99.4)

[Orthologs]
- alpha-methylacyl-CoA racemase (AMACR, mcr, K01796): human AMACR
